Cypermethrin degradation pathway (EAWAG Biocatalysis/Biodegradation Database)

Cypermethrin is a synthetic insecticide of the pyrethroid family, which derive from botanical pyrethrins. Cypermethrin is classified as a Type II pyrethroid due to its alpha-cyano group. In the United States, about 1 million pounds of cypermethrin are applied annually, mostly to cotton crops (US EPA, 2008). Cypermethrin has relatively low toxicity for mammals and birds, although it is highly toxic for fish and aquatic invertebrates (Bradbury and Coats, 1989).
The major route of cypermethrin biodegradation begins with ester hydrolysis (Roberts TR and Standen ME, Pest Management Science, 8:305-319, 1977), a common initial step in pyrethroid metabolism, to produce the carboxylate, 3-(2,2-dichloroethenyl)-2,2-dimethylcyclopropanecarboxylate. The other product, cyano-3-phenoxybenzyl alcohol, contains the cyanohydrin functional group, which is unstable in the presence of water. The cyanohydrin eliminates HCN in a non-enzymatic reaction to produce 3-phenoxybenzaldehyde (Shono et al., 1979).

Reactions in order from the starting compound:
1. Cypermethrin + OH- => (RS)-alpha-Cyano-3-phenoxybenzyl alcohol + (1RS)-cis,trans-3-(2,2-Dicholorovinyl)-2,2-dimethylcyclopropanecarboxylate; catalysed by pyrethroid hydrolase (EC 3.1.1.88); rule bt0024: Ester to Alcohol + Carboxylate; reference: Maloney SE, Maule A, Smith AR. Appl Environ Microbiol (1993) 59(7): 2007-13.
2. (RS)-alpha-Cyano-3-phenoxybenzyl alcohol => 3-Phenoxybenzaldehyde + HCN; catalysed by no enzyme named; rule bt0443: Cyanohydrin to Aldehyde; reference: Maloney SE, Maule A, Smith AR. Appl Environ Microbiol (1993) 59(7): 2007-13.
3. (1RS)-cis,trans-3-(2,2-Dicholorovinyl)-2,2-dimethylcyclopropanecarboxylate => Carbon Dioxide; catalysed by no enzyme named; reference: Jordan EG, Kaufman DD, Kayser AJ. J Environ Sci Health B (1982) 17(1): 1-17.
Shares reactions with the pathways: Permethrin.

Text map:
                   Cypermethrin
              Achromobacter sp. SM-2
           Pseudomonas fluorescens SM-1
               Bacillus cereus SM-3
               Klebsiella sp. ZD112
               Sphingobium sp. JZ-1
               Sphingobium sp. JZ-2
              Aspergillus niger ZD11
           Ochrobactrum lupini DG-S-01
           Streptomyces aureus HP-S-01
             Streptomyces sp. HU-S-01
               Pseudomonas stutzeri
              Micrococcus sp. CPN 1
                 Serratia sp. JC1
                Serratia sp. JCN13
                        |
                        |
                        | pyrethroid hydrolase
                        |
                        |
                        v
(RS)-alpha-Cyano-3-     +        3-(2,2-dichloroethenyl)-
phenoxybenzyl alcohol       2,2-dimethylcyclopropanecarboxylate
          |                                  |
          |                                  |
          | A                                v B
          |                                  |
          |                                  |
          v                                  v
3-Phenoxybenzaldehyde                       CO2
          |
          |
          |
          |
          |
          v
        to the
      Permethrin
       Pathway